Profiles of immune cell infiltration and immune-related genes in the tumor microenvironment of osteosarcoma cancer
Profiles of immune cell infiltration and immune-related genes in the tumor microenvironment of osteosarcoma cancer. Ruixuan Liu, et al. BMC Cancer. 2021;21:1345. PMC8684084, F4

The location of the genes in the hsa04151 pathway

Automatic matches of the figure's words to Homo sapiens gene names (unchecked): FGFR4, TLR2, IGH, SYK, CD19, ITGB1, GRB2, RAC1, PTK2, IRS1, GNG11, SOS1, PIK3CA, PIK3R6, PTEN, HRAS, PDPK1, CDC37, CRTC2, STK11, AKT3, PHLPP2, MTCP1, DDIT4, TSC1, TSC2, NOS3, PRKCA, PKN3, RHEB, GSK3B, YWHAQ, FOXO3, BAD, RXRA, NR4A1, CHUK, MDM2, MLST8, MTOR, RPTOR, GYS1, BCL2L1, BCL2, NFKB1, TP53, BRCA1, PCK1, MYC, CCND1, CDK2, CDKN1B, RBL2, FASLG, MCL1, MYB, EIF4E, RPS6
